RHEA:31743: flavonoid 4'-O-methyltransferase

Enzyme classification: EC 2.1.1.231, flavonoid 4'-O-methyltransferase
Equation: a 4'-hydroxyflavanone + S-adenosyl-L-methionine = a 4'-methoxyflavanone + S-adenosyl-L-homocysteine + H(+)
Participants:
- a 4'-hydroxyflavanone [4'-hydroxyflavanones]: CHEBI:140331; formula C15H3O3R9, charge 0; SMILES *c1c(*)c(*)c2c(c1*)OC(c1c(*)c(*)c(O)c(*)c1*)C(*)C2=O
- S-adenosyl-L-methionine [S-adenosyl-L-methionine zwitterion]: CHEBI:59789; formula C15H23N6O5S, charge 1; SMILES C[S+](CC[C@H]([NH3+])C(=O)[O-])C[C@H]1O[C@@H](n2cnc3c(N)ncnc32)[C@H](O)[C@@H]1O
- a 4'-methoxyflavanone [4'-methoxyflavanones]: CHEBI:140332; formula C16H5O3R9, charge 0; SMILES *c1c(*)c(*)c2c(c1*)OC(c1c(*)c(*)c(OC)c(*)c1*)C(*)C2=O
- S-adenosyl-L-homocysteine [S-adenosyl-L-homocysteine zwitterion]: CHEBI:57856; formula C14H20N6O5S, charge 0; SMILES Nc1ncnc2c1ncn2[C@@H]1O[C@H](CSCC[C@H]([NH3+])C(=O)[O-])[C@@H](O)[C@H]1O
- H(+) [hydron]: CHEBI:15378; formula H, charge 1; SMILES [H+]
Reaction SMILES (left to right): *C1=C(*)C2=C(C(=O)C(*)C(C3=C(*)C(*)=C(O)C(*)=C3*)O2)C(*)=C1*.C[S+](CC[C@H]([NH3+])C(=O)[O-])C[C@H]1O[C@@H](N2C=NC3=C2N=CN=C3N)[C@H](O)[C@@H]1O>>*C1=C(*)C2=C(C(=O)C(*)C(C3=C(*)C(*)=C(OC)C(*)=C3*)O2)C(*)=C1*.NC1=NC=NC2=C1N=CN2[C@@H]1O[C@H](CSCC[C@H]([NH3+])C(=O)[O-])[C@@H](O)[C@H]1O.[H+]
Status: approved, chemically balanced.
Gene Ontology function: GO:0102767 flavanone 4'-O-methyltransferase activity
Cross-references: MetaCyc RXN-12719; KEGG R09792
General form of 3 reaction(s):
- kaempferol + S-adenosyl-L-methionine = kaempferide + S-adenosyl-L-homocysteine + H(+) (RHEA:15105)
- isorhamnetin + S-adenosyl-L-methionine = 3',4'-O-dimethylquercetin + S-adenosyl-L-homocysteine + 2 H(+) (RHEA:74723)
- rhamnetin + S-adenosyl-L-methionine = 7,4'-O-dimethylquercetin + S-adenosyl-L-homocysteine + H(+) (RHEA:74731)

Enzymes curated in Swiss-Prot (1 proteins, 1 organisms):
- Glycine max (Soybean) (Glycine hispida): Flavonoid 4'-O-methyltransferase (C6TAY1; experimental; PMID:15961179)

Literature: PMID:15961179
